NXF2-NXT1 mRNA nuclear export factor complex
Type: complex
Organism: Homo sapiens
Identifier: SIGNOR-C610
Members: NXT1, NXF2

Targets:
- NXF2-NXT1 mRNA nuclear export factor complex (complex) up-regulates mRNA_nuclear_export (phenotype) (indirect). PMID 25628361